Organism: Mus musculus (Mouse)

Sub-pathway: spermidine from putrescine
Step 1 of 1: Spermidine synthase, gene Srm, UniProt Q64674, EC 2.5.1.16
  S-adenosyl 3-(methylsulfanyl)propylamine + putrescine = S-methyl-5'-thioadenosine + spermidine + H(+) [RHEA:12721]
  Regulation: The activity is thought to be regulated mainly by the availability of decarboxylated S-adenosylmethionine.

Pathway: spermidine biosynthesis (amine and polyamine biosynthesis) in Mus musculus (Mouse).
